Regulon: fur regulon
Species: Bacillus subtilis 168
Database: CoryneRegNet 7
Regulator gene: BSU_23520, transcriptional regulator for iron transport and metabolism

Targets (7):
- yhfQ (BSU_10330), iron(III) siderophore-binding lipoprotein: site TAAAAATAATTGGTGATAATGATTCTCATTCCGTGTTATACTACTCTTGG, experimental (DBTBS), PMID 12354229
Operon starting at BSU_32000
  - dhbA (BSU_32000), 2,3-dihydro-2,3-dihydroxybenzoate dehydrogenase: site TTATTTTTATAATTGATAATGATAATCATTATCAATAGATTGCGTTTTTC, experimental (DBTBS), PMID 12354229, 16672620
Operon starting at BSU_01630
  - feuA (BSU_01630), ferri-bacillibactin-binding lipoprotein: site CTATAATTCCAATTGATAATAGTTATCAATTGAACAGGAGGCTCTATAGA, experimental (DBTBS), PMID 12354229, 16672620
- fhuD (BSU_33320), ferrichrome ABC transporter (ferrichrome-binding lipoprotein): site GTGGTATAATCACAGATGATAATGATTCTCTTTTTCATCTATCTTTTAGA, experimental (DBTBS), PMID 12354229
Operon starting at BSU_03320
  - nasE (BSU_03290), assimilatory nitrite reductase subunit: site TGTCGTGACCACATCATAATGACAAAAACTATCATTGAGGAGGAATGGAC, experimental (DBTBS), PMID 12354229
- yfhC (BSU_08480), putative oxidoreductase (nitroreductase family): site TTCCGTTATCATTATGAAATGATAATCATTTTCAATTGCATAGGAAGGTG, experimental (DBTBS), PMID 12354229
- ywjA (BSU_37230), putative ABC lipid transporter (ATP-binding protein): site CAGCCCGTGTATAGTATAATTGAGAAATATTATCAGTTATTTATACATTG, experimental (DBTBS), PMID 12354229
